Left side:
- 5-S-cysteinyldopa [5-S-cysteinyldopa zwitterion]: CHEBI:195517; formula C12H16N2O6S, charge 0; SMILES [NH3+][C@@H](CSc1cc(C[C@H]([NH3+])C(=O)[O-])cc(O)c1O)C(=O)[O-]
- L-dopaquinone [L-dopaquinone zwitterion]: CHEBI:57924; formula C9H9NO4, charge 0; SMILES [NH3+][C@@H](CC1=CC(=O)C(=O)C=C1)C(=O)[O-]
Right side:
- 5-S-cysteinyldopaquinone [5-S-cysteinyldopaquinone zwitterion]: CHEBI:195518; formula C12H14N2O6S, charge 0; SMILES [NH3+][C@@H](CSC1=CC(C[C@H]([NH3+])C(=O)[O-])=CC(=O)C1=O)C(=O)[O-]
- L-dopa [L-dopa zwitterion]: CHEBI:57504; formula C9H11NO4, charge 0; SMILES [NH3+][C@@H](Cc1ccc(O)c(O)c1)C(=O)[O-]
Reaction SMILES (left to right): [NH3+][C@@H](CSC1=CC(C[C@H]([NH3+])C(=O)[O-])=CC(O)=C1O)C(=O)[O-].[NH3+][C@@H](CC1=CC(=O)C(=O)C=C1)C(=O)[O-]>>[NH3+][C@@H](CSC1=CC(C[C@H]([NH3+])C(=O)[O-])=CC(=O)C1=O)C(=O)[O-].[NH3+][C@@H](CC1=CC=C(O)C(O)=C1)C(=O)[O-]
Status: approved, chemically balanced.

Literature: PMID:10952395

These participants make up RHEA:77095: 5-S-cysteinyldopa + L-dopaquinone = 5-S-cysteinyldopaquinone + L-dopa
Cross-references: MetaCyc RXN-18895
Comment: This reaction can occur spontaneously.
